Mirtazapine Drug Metabolism Action Pathway (PW144496)

Organism: Homo sapiens
Category: Drug Action

Compounds and other labels in the diagram
Mirtazapine